Pathway: Cell wall biogenesis
Organism: Bacillus anthracis

Class: Cell wall biogenesis

Member: Polyisoprenyl-teichoic acid--peptidoglycan teichoic acid transferase TagU, gene tagU (BA_5506), UniProt Q81K33, EC 2.7.8.-
  Location: Cell membrane; Single-pass type II membrane protein
  Function: May catalyze the final step in cell wall teichoic acid biosynthesis, the transfer of the anionic cell wall polymers (APs) from their lipid-linked precursor to the cell wall peptidoglycan (PG).
  Evidence for the pathway: by sequence model
